# Blood coagulation components
Class: enzyme

Members:
1. coagulation factor II, thrombin: F2 (coagulation factor II, thrombin)
2. coagulation factor III, tissue factor: F3 (coagulation factor III, tissue factor)
3. coagulation factor V: F5 (coagulation factor V)
4. coagulation factor VIII: F8 (coagulation factor VIII)
5. coagulation factor X: F10 (coagulation factor X)
6. coagulation factor XI: F11 (coagulation factor XI)
7. serpin family C member 1: SERPINC1 (serpin family C member 1)